Reaction: 5,10-methenyl-tetrahydrosarcinapterin + Coenzyme ferredoxin 420-2 (reduced) = oxidized coenzyme F420-2 + N5,N10-methylene-5,6,7,8-tetrahydromethanopterin
Not balanced or not checked.

The same reaction in each source database:
- ModelSEED: coenzyme ferredoxin 420-2 (reduced) + methenyl-tetrahydrosarcinapterin = H+ + coenzyme ferredoxin 420-2 (oxidized) + N5,N10-methylene-5,6,7,8-tetrahydromethanopterin

Names: coenzyme F420-dependent N(5) N(10)-methenyltetrahydrosarcinapterin dehydrogenase; F4MTSPD

Source identifiers: ModelSEED rxn10515
MetaNetX MNXR153465
